ZFYVE9/16
Signalling relations curated in SPIKE. Organism: Homo sapiens.
double zinc finger (FYVE domain) protein that interacts directly with SMAD2 and SMAD3, and is involved in Alzheimer's disease. SMAD proteins transmit signals from transmembrane serine/threonine kinase receptors to the nucleus
endofin, an endosomal protein implicated in regulating membrane trafficking. It is characterized by the presence of a phosphatidylinositol 3-phosphate-binding FYVE domain positioned in the middle of the molecule 

Family with members: ZFYVE9, ZFYVE16